Organism: Homo sapiens
Source: PhosphoSitePlus regulatory sites

Modified sites with a known effect (1):
- S735 phosphorylation: GTSSRRLsSTPLPKA | function: protein degradation; molecular association, regulation; ubiquitination | process: transcription, induced; cytoskeletal reorganization; signaling pathway regulation | protein binding: WDR67 (induced) | note: induces SHH pathway | PMID 33934390

Protein: OFD1 (OFD1 centriole and centriolar satellite protein)
Protein type: Cell cycle regulation
UniProt: O75665
